Organism: Saccharomyces cerevisiae S288C
EC: 3.1.1.5
Location: Cell membrane; Lipid-anchor, GPI-anchor (Probable)
General function: Involved in metabolic process
Specific function: Sequentially removes both fatty acyl groups from diacylglycerophospholipids and therefore has both phospholipase A and lysophospholipase activities. Substrate preference is phosphatidylserine > phosphatidylinositol >> phosphatidylcholine > phosphatidylethanolamine

## Reactions
fatty acid + hydron + Glycerophosphocholine <=> water + phosphatidylcholine
Glycerylphosphorylethanolamine + fatty acid <=> water + PE(14:0/16:1(9Z))

## Pathways
Glycerophospholipid metabolism (PW002493); Glycerophospholipid metabolism (ec00564)

## Metabolites
Glycerophosphocholine; sn-Glycero-3-phosphocholine; Glycerylphosphorylethanolamine; hydron; water

## Gene Ontology
Function: hydrolase activity; hydrolase activity, acting on ester bonds; lipase activity; phospholipase activity; catalytic activity
Process: organophosphate metabolic process; phospholipid metabolic process; phospholipid catabolic process; metabolic process

## References
PMID 8051052, PMID 9169872, PMID 17322287, PMID 10383953, PMID 10497163

Protein: Lysophospholipase 1 (PLB1, YMR008C, UniProt P39105); also called Phospholipase B 1